Metabolic pathways for the production of the high-value products by using Z
Zymomonas mobilis: a novel platform for future biorefineries. Ming Xiong He, et al. Biotechnol Biofuels. 2014;7:101-101. PMC4094786, F4

Metabolic pathways for the production of the high-value products by using Z. mobilis as platform. The solid lines indicate Z. mobilis native pathways and the dotted lines refer to the recombinant pathway obtained by metabolic engineering strategies. gfor, glucose-fructose oxidoreductase; ldhA, lactate dehydrogenase; pdc, pyruvate decarboxylase; gnl, glucono-σ-gluconase; adc, acetoacetate dehydrogenase; adh, secondary alcohol dehydrogenase; adhB, alcohol dehydrogenase; adhE, acetaldehyde/alcohol dehydrogenase; adhE2, secondary alcohol dehydrogenase; atoAD, acetyl-CoA:acetoacetyl-CoA transferase; atoB, acetyl-CoA acyltransferase; bcd, butyryl-CoA dehydrogenase; crt, crotonase; ctfAB, acetoacetyl-CoA transferase; etfBA, electrotransfer flavor protein; hbd, β-hydroxy butyryl-CoA dehydrogenase; thl, acetyl-CoA acyltransferase; kivd, ketoisovalerate decarboxylase.

Possible Homo sapiens genes, matched automatically to the figure's text: LDHA, SDHC, HBD
